# apelin receptor
Class: G protein-coupled receptor
Family: Apelin receptor
Genes: human APLNR; mouse Aplnr; rat Aplnr

Ligands:
Endogenous: Elabela/Toddler-11 [APELA] (agonist; pIC50 7.2; human)
Endogenous: Elabela/Toddler-21 [APELA] (agonist; pIC50 8.7; human)
Endogenous: Elabela/Toddler-32 [APELA] (agonist; pIC50 8.7; human)
Endogenous: [Pyr1]apelin-13 [APLN|Apln|Apln] (agonist, full agonist, selective; pIC50 7.0-8.8; human; PMID 11336787, 12603839)
Endogenous: apelin receptor early endogenous ligand [APELA] (agonist, selective; pKd 9.3; human; PMID 25995451)
Endogenous: apelin-13 [APLN|Apln|Apln] (agonist, full agonist, selective; pIC50 8.8-9.5; human; PMID 10777510, 12603839, 12939143)
Endogenous: apelin-17 [APLN|Apln|Apln] (agonist, selective; pIC50 7.9-9.0; human; PMID 12603839, 15341513)
Endogenous: apelin-36 [APLN] (agonist, full agonist, selective; pIC50 8.2-8.6; human; PMID 10777510, 11336787, 12603839, 12939143)
APT-101 (agonist; human)
BMS-986224 (agonist; pKd 10.5; human; PMID 33663236)
CMF-019 (agonist, biased agonist, selective; pEC50 10.0; human; PMID 27475715)
E339-3D6 (agonist; pKi 6.4; human; PMID 20040517)
ML233 (agonist, full agonist; pEC50 5.4; human; PMID 22834038)
MM07 (agonist, biased agonist, selective; pEC50 9.5; human; PMID 25712721)
[125I](Pyr1)apelin-13 (agonist, full agonist; pKd 9.5; human; PMID 11250876)
[125I][Glp65Nle75,Tyr77]apelin-13 (agonist, full agonist; pKd 10.7; human; PMID 10777510)
[125I][Nle75,Tyr77]apelin-36 (human) (agonist, full agonist; pKd 11.2; human; PMID 11336787)
[125I]apelin-13 (agonist, full agonist; pKd 9.2; human; PMID 12939143)
[3H](Pyr1)[Met(0)11]-apelin-13 (agonist, full agonist; pKd 8.6; human; PMID 12603839)
azelaprag (agonist, selective; pEC50 9.5; human; PMID 32208384)
compound 1 [PMID: 25241924] (agonist, full agonist; pEC50 7.5; human; PMID 25241924)
compound 14a [PMID: 34795866] (agonist; pEC50 9.6; human; PMID 34795866)
compound 14a [PMID: 34795866] (agonist; pEC50 10.5; rat; PMID 34795866)
compound 15a (agonist; pEC50 10.0; human; PMID 31724863)
compound 21 [PMID: 34855405] (agonist; pEC50 10.2; human; PMID 34855405)
compound 35 [PMID: 41114343] (agonist; pEC50 8.0; human; PMID 41114538)
compound 35 [PMID: 41114343] (agonist; pEC50 6.5; human; PMID 41114538)
compound 39 [PMID: 34982553] (agonist; pKi 9.2; human; PMID 34982553)
compound 40 [PMID: 34982553] (agonist; pKi 8.2; human; PMID 34982553)
cyclo apelin-12 (1-12) (agonist, full agonist; pEC50 6.3; human; PMID 18813863)
cyclo apelin-12 (7-12) (agonist, full agonist; pEC50 7.1; human; PMID 18813863)
cyclourea apelin-12 (1-7) (agonist, full agonist; pEC50 6.8; human; PMID 18813863)
ALX40-4C (antagonist; pIC50 5.5; human; PMID 12667811)
ML221 (antagonist; human; PMID 23010269)
MM54 (antagonist; pKi 8.2; human; PMID 21560248)

Rank order of potency: [Pyr1]apelin-13 ≥ apelin-13 > apelin-36 (Human)
Rank order of potency: [Pyr1]apelin-13 ≥ apelin-13 > apelin-36 (Mouse)
Rank order of potency: [Pyr1]apelin-13 ≥ apelin-13 > apelin-36 (Rat)